ZDB-PUB-181213-9 Voltage gating of piezo
Organism: Danio rerio
Type: Gene Ontology causal activity model

Activities:
1. mechanosensitive monoatomic ion channel activity, enabled by piezo1 [direct assay: PMID 29545531]
   part of: stretch-activated, monoatomic cation-selective, calcium channel activity (part of regulation of epidermal cell division) [PMID 28199303]
2. voltage-gated channel activity, enabled by piezo1 [direct assay: PMID 29545531]

Gene products: piezo1